# NtrC regulon

Organism: Methylophilales bacterium HTCC2181
Source: RegPrecise 3
Regulator type: Transcription factor
Regulation mode: activator (repressor)
Size: 7 genes in 3 operons
Method: comparative genomics reconstruction; positions are relative to the first gene's start codon

Regulated operons:
Operon amtB2
  Site: TGCACCAAAATAATGCA at -134 (score 5.3)
  amtB2 (MB2181_03520): Ammonium transporter
Operon CHP02001-glnK-amtB
  Site: TGCCCTGAAGTAGTGCA at -282 (score 4.7)
  CHP02001 (MB2181_01245): Conserved hypothetical protein CHP02001
  glnK (MB2181_01250): Nitrogen regulatory protein P-II
  amtB (MB2181_01255): Ammonium transporter
Operon glnA-ntrB-ntrC
  Sites: TGCACTAAATTAGTGCG at -173 (score 5.5); AGCATTTAATTGGTGCA at -141 (score 4.4)
  glnA (MB2181_01610): Glutamine synthetase type I (EC 6.3.1.2)
  ntrB (MB2181_01605): Nitrogen regulation protein NR(II) (EC 2.7.3.-)
  ntrC (MB2181_01600): Nitrogen regulation protein NR(I), Fis family

Biological process: Nitrogen assimilation
Effector: Phosphorylated NtrB, signal histidine kinase
Regulator family: Fis
Regulator locus tag: MB2181_01600
Regulog: NtrC - Various betaproteobacteria
